TRPV1 contributes to synaptic plasticity
TRPV1: a stress response protein in the central nervous system. Karen W Ho, et al. Am J Neurodegener Dis. 2012;1(1):1-14. PMC3560445, F4

TRPV1 contributes to synaptic plasticity. As a calcium cation channel, TRPV1 has been implicated in synaptic plasticity, especially in facilitating long term depression. (A) Activation of mGluR by glutamate triggers the synthesis and release of 12-(S) HPETE into the extracellular milieu. 12-(S)HPETE activates pre-synaptic TRPV1, and through a calcium-mediated pathway, glutamate release is blocked. (B) mGluR activation can also lead to production and release of anandamide. Anandamide binds postsynaptic TRPV1 to cause endocytosis of AMPA receptors, or to pre-synaptic cannabinoid receptors to inhibit glutamate release. 12-HPETE: 12(S)-hydroperoxyeicosatetraenoic acid, LOX12: 12-Lipoxygenase, CB1: cannabinoid receptor

Candidate Homo sapiens genes, from OCR of the figure and alias matching: PLCG2, PLCG1, TRPV1, PLCD1, PLCZ1, PLCB4, PLCB1, PLCB2, GRM7, GRM6, GRM1, PLCE1, GRM3, PLCD4, PLCB3, PLCD3, GRM4, GRM5, GRM8, GRM2
